doublesex- and mab-3-related transcription factor 7
KEGG ortholog K19493
Symbol: DMRT7, DMRTC2

[Genes in model organisms]
* Homo sapiens (human): DMRTC2
* Mus musculus (house mouse): Dmrtc2
* Rattus norvegicus (rat): Dmrtc2
